Pathway figure: Three basic strategies of interaction (neutral—blue line, negative—red line, positive—green line) existing between the rhizobacteria and growing plants
Paper: When Salt Meddles Between Plant, Soil, and Microorganisms. Anna Otlewska, et al. Front Plant Sci. 2020;11:553087. PMC7525065, Figure 2

Caption: Three basic strategies of interaction (neutral—blue line, negative—red line, positive—green line) existing between the rhizobacteria and growing plants. In the negative interaction, it is highlighted the pathway of ethylene (ET) that occurs under soil stress, and the effect of mitigation that can be played by PGPRs on a plant root’s cell. Regulation of ethylene signalling and plant stress response. Ethylene pathway in plants. ACC (1-aminocyclopropane-1-carboxylic acid) the amino acid methionine is converted to SAM (S-adenosylmethionine) by the action of ACC synthase enzyme (ACS). ACC is then converted to ethylene by the enzyme ACC oxidase (ACO), triggering different ethylene response factors (ERFs). Plant growth-promoting bacteria can alter all steps of ethylene signalling. Some bacteria species can increase the ethylene levels by producing ACC oxidase (microbial ethylene-forming enzyme), by inducing ACC synthase in plant or by affecting other plant hormones indirectly. They can also modulate ethylene response by producing plant hormones that interact with ethylene signalling. Other microorganisms can also decrease ethylene production by cleaving its precursor ACC. ACC, 1-aminocyclopropane-1-carboxylate; ACS, ACC synthase; ACO, ACC oxidase; Ax, Auxine; ET, Ethylene; ERFs, Ethylene Response Factors; SAM, S-adenosyl methionine.
